Isonocardicin C
KEGG compound C17352

## Properties
  Formula: C23H26N4O8
  Exact mass: 486.1751
  Mol weight: 486.47

## Reactions
  S-Adenosyl-L-methionine + Nocardicin G <=> 5'-Methylthioadenosine + Isonocardicin C (R10881, EC 2.5.1.38)
  Isonocardicin C <=> Nocardicin C (R10883, EC 5.1.1.14)

## Pathways
  Monobactam biosynthesis (map00261)
  Metabolic pathways (map01100)
  Biosynthesis of secondary metabolites (map01110)

## Modules
  Nocardicin A biosynthesis, L-pHPG + arginine + serine => nocardicin A (M00736)

## Cross-references
  PubChem: 96023705
  ChEBI: 81022
  J-GLOBAL: J2.806.282F
